Rolipram
Mus musculus, Comparative Toxicogenomics Database, MeSH D020889

Rolipram results in decreased activity of protein:
- Pde4a (PMID 15922051)

Interactions in context:
- Rolipram promotes the reaction [ADCYAP1 protein affects the secretion of Acids] (PMID 20388963)
- Rolipram inhibits the reaction [NTRK2 protein binds to AP2M1 protein] (PMID 31631060)
- Rolipram inhibits the reaction [Lipopolysaccharides results in increased expression of CCL3 mRNA] (PMID 9863660)
- Rolipram inhibits the reaction [Lipopolysaccharides results in increased secretion of CCL3 protein] (PMID 9863660)
- Rolipram inhibits the reaction [Picryl Chloride results in increased expression of IL18 protein] (PMID 16442096)
- Rolipram inhibits the reaction [Picryl Chloride results in increased expression of IL1B protein] (PMID 16442096)
- Rolipram inhibits the reaction [Picryl Chloride results in increased expression of IL4 protein] (PMID 16442096)
- Rolipram inhibits the reaction [Picryl Chloride results in increased expression of IL6 protein] (PMID 16442096)
- Rolipram inhibits the reaction [Picryl Chloride results in increased activity of MPO protein] (PMID 16442096)
- Rolipram inhibits the reaction [Lipopolysaccharides results in increased expression of PDE4B mRNA] (PMID 20384571)
- Rolipram inhibits the reaction [[Lipopolysaccharides co-treated with deoxynivalenol] results in increased expression of TNF protein] (PMID 11922776)

Effects on cell and tissue processes:
- Rolipram affects cAMP metabolic process, in Trigeminal Ganglion, Cells, Cultured (PMID 30633953)
- [Rolipram affects cAMP metabolic process] which results in increased abundance of Cyclic AMP, in Trigeminal Ganglion, Cells, Cultured (PMID 30633953)
- Rolipram results in decreased response to odorant (PMID 15922051)
- [Rolipram results in decreased response to odorant] which results in decreased susceptibility to 1-Propanol (PMID 15922051)
